PTTG2 (Homo sapiens): relations recorded in PhosphoSitePlus

PTTG2 has its phosphorylation controlled by CDK1 [PMID 10656688, 15302935, 18669648, 18691976, 19276368, 19651622 and 31 more].